Reaction: (6R)-5,10-methylene-5,6,7,8-tetrahydrofolate (MNXM1102150) + 3-methyl-2-oxobutanoate (MNXM732866) + H2O (WATER) = (6S)-5,6,7,8-tetrahydrofolate (MNXM1103936) + 2-dehydropantoate (MNXM959)
Mass and charge balanced.
Compounds:
- (6R)-5,10-methylene-5,6,7,8-tetrahydrofolate (MNXM1102150; chebi:15636), C20H21N7O6, charge -2, SMILES NC1=NC2=C(C(=O)N1)N1CN(C3=CC=C(C(=O)N[C@@H](CCC(=O)[O-])C(=O)[O-])C=C3)C[C@H]1CN2
- 3-methyl-2-oxobutanoate (MNXM732866; chebi:11851), C5H7O3, charge -1, SMILES CC(C)C(=O)C(=O)[O-]
- H2O (WATER; mnx:WATER), H2O, charge 0, SMILES [H]O[H]
- (6S)-5,6,7,8-tetrahydrofolate (MNXM1103936; chebi:57453), C19H21N7O6, charge -2, SMILES NC1=NC2=C(N[C@@H](CNC3=CC=C(C(=O)N[C@@H](CCC(=O)[O-])C(=O)[O-])C=C3)CN2)C(=O)N1
- 2-dehydropantoate (MNXM959; chebi:11561), C6H9O4, charge -1, SMILES CC(C)(CO)C(=O)C(=O)[O-]

The same reaction in each source database:
- BiGG: 2-Dehydropantoate + 5,6,7,8-Tetrahydrofolate = 3-Methyl-2-oxobutanoate + H2O H2O + 5,10-Methylenetetrahydrofolate
- KEGG: 5,10-Methylenetetrahydrofolate + 3-Methyl-2-oxobutanoic acid + H2O <=> Tetrahydrofolate + 2-Dehydropantoate
- Rhea: (6R)-5,10-methylene-5,6,7,8-tetrahydrofolate + 3-methyl-2-oxobutanoate + H2O = 2-dehydropantoate + (6S)-5,6,7,8-tetrahydrofolate
- SABIO-RK: H2O + 5,10-Methylenetetrahydrofolate + alpha-Ketovaline = 5,6,7,8-Tetrahydrofolate + 2-Dehydropantoate
- ModelSEED: H2O + 3-Methyl-2-oxobutanoate + 5-10-Methylenetetrahydrofolate = Tetrahydrofolate + 2-Dehydropantoate
- VMH: Water + 3-methyl-2-oxobutanoate + 5,10-Methylenetetrahydrofolate => 2-Dehydropantoate + 5,6,7,8-Tetrahydrofolate

Names: 3-methyl-2-oxobutanoate hydroxymethyltransferase; 5,10-Methylenetetrahydrofolate:3-methyl-2-oxobutanoate hydroxymethyltransferase; 5,10-methylenetetrahydrofolate:3-methyl-2-oxobutanoate hydroxymethyltransferase; 3-methyl-2-oxobutanoatehydroxymethyltransferase; 5,10-Methylenetetrahydrofolate:3-methyl-2-oxobutanoate; 5,10-methylene tetrahydrofolate:alpha-ketoisovalerate hydroxymethyltransferase; R01226; alpha-ketoisovalerate hydroxymethyltransferase; dehydropantoate hydroxymethyltransferase; hydroxymethyltransferase; ketopantoate hydroxymethyltransferase; oxopantoate hydroxymethyltransferase; 3-CH3-2-OXOBUTANOATE-OH-CH3-XFER-RXN.m; 3-CH3-2-OXOBUTANOATE-OH-CH3-XFER-RXN; reac_95
EC numbers: 2.1.2.11 (3-methyl-2-oxobutanoate hydroxymethyltransferase)
Source identifiers: BiGG MOHMT, BiGG MTMOHT, KEGG R01226, Rhea 11824, SABIO-RK 1455, ModelSEED rxn00912, ModelSEED rxn17749, ModelSEED rxn30578, VMH MOHMT
MetaNetX MNXR188445
